Plk4 (polo like kinase 4)
Mus musculus, PhosphoSitePlus kinase-substrate dataset

Notation: residue and position, then seven residues on each side, with modifiable residues in lower case

Substrates (2):
- Hand1 (heart and neural crest derivatives expressed 1): T107 PKKERRRtEsINSAF in HLH (in vivo, human kinase); S109 KERRRtEsINSAFAE in HLH (in vivo, human kinase)
- Plk4 (polo like kinase 4): S285 TVEDsMDsGHAtLst (in vitro); S297 LsttItAssGtsLsG (in vitro); S282 DVGTVEDsMDsGHAt (in vitro); T295 AtLsttItAssGtsL (in vitro); T293 GHAtLsttItAssGt (in vitro); S303 AssGtsLsGsLLDRR (in vitro); S305 sGtsLsGsLLDRRLL (in vitro); S291 DsGHAtLsttItAss (in vitro); T300 tItAssGtsLsGsLL (in vitro); S301 ItAssGtsLsGsLLD (in vitro); S298 sttItAssGtsLsGs (in vitro); T289 sMDsGHAtLsttItA (in vitro); T292 sGHAtLsttItAssG (in vitro)
